MNXR123652: L-gulose 1-dehydrogenase

Reaction: NADH + L-gulono-1,4-lactone + H(+) = L-gulopyranose + NAD(+)
Mass and charge balanced.
EC numbers: 1.1.1

The same reaction in each source database:
- MetaCyc RXN4FS-10 (L-gulose 1-dehydrogenase): L-gulopyranose + NAD+ => L-gulono-1,4-lactone + NADH + H+
- ModelSEED rxn45565 (L-gulose 1-dehydrogenase): NAD + L-Gulose = NADH + H+ + L-Gulonolactone
